Source: MetaCyc pathway diagram

Processes:
1. 3,3'-thiodipropanoate + H2O => 3-hydroxypropanoate + 3-sulfanylpropanoate
2. O2 + 3-sulfanylpropanoate => 3-sulfinopropionate + H+
   catalysed by: Mdo; Cdo
3. 3-sulfinopropionate + an acyl-CoA => 3-sulfinopropanoyl-CoA + a carboxylate
   catalysed by: Act
4. 3-sulfinopropanoyl-CoA + H2O => H+ + propanoyl-CoA + sulfite
   catalysed by: Acd

Pathway name: 3,3'-thiodipropanoate degradation

Identifier: PWY-7465
